MNXR192385: Alpha,alpha-trehalase (glc-A)

Reaction: 2 alpha-D-glucose (MNXM1105027) = alpha,alpha-trehalose (MNXM1364185) + H2O (WATER)
Mass and charge balanced.
EC numbers: 3.2.1.20 (alpha-glucosidase); 3.2.1.28 (alpha,alpha-trehalase)

The same reaction in each source database:
- BiGG AATHA (Alpha,alpha-trehalase (glc-A)): 2 Alpha-D-glucose = H2O H2O + Trehalose
- SABIO-RK 11797: H2O + alpha,alpha-Trehalose = 2 alpha-D-Glucose
- ModelSEED rxn15002 (R06103; alpha,alpha-trehalose glucohydrolase): H2O + TRHL = 2 alpha-D-Glucose
